MNXR167682: reaction in the MetaNetX namespace

Reaction: (R)-3-hydroxy-(11Z)-octadecenoyl-CoA + NADP(+) = 3-oxo-(11Z)-octadecenoyl-CoA + H(+) + NADPH
Mass and charge balanced.

The same reaction in each source database:
- Rhea 39683: 3-oxo-(11Z)-octadecenoyl-CoA + NADPH + H(+) = (R)-3-hydroxy-(11Z)-octadecenoyl-CoA + NADP(+)
